Reaction: L-Tyrosine + O2 <-> H2O + Dopaquinone (SABIO-RK)

Homo sapiens: monophenol monooxygenase (EC 1.14.18.1), TYR (P14679). Source: Arbutin: mechanism of its depigmenting action in human melanocyte culture (PMID 8632348).
  - O2 + L-Tyrosine => H2O + Dopaquinone; tissue melanocyte; inhibited by Arbutin; rate law Competitive inhibition; pH 7.4, 37 °C; Km(L-Tyrosine) 0.00143 M, Ki(Arbutin) 0.00201 M, concentration(L-Tyrosine) 0.001 M, concentration(Arbutin) 0.006 M, concentration(unknown compound) 0.01 mg/ml, IC50(Arbutin) 0.0057 M
  - L-Tyrosine + O2 => H2O + Dopaquinone; tissue melanocyte; rate law Michaelis-Menten; pH 7.4, 37 °C; Km(L-Tyrosine) 0.00033 M, concentration(unknown compound) 0.01 mg/ml, concentration(L-Tyrosine) 0.001 M